Peroxisome proliferator-activated receptor (gene PPARG, UniProt Q6L9M1, HMDBP11393, locus 3p25); also called SubName: Peroxisome proliferator-activated receptor gamma 1

Organism: Homo sapiens
Location: Cytoplasmic
General function: Involved in DNA binding

Associated metabolites:
Tridecanoic acid; Myristic acid; Palmitic acid; Heptadecanoyl CoA; Stearic acid; Arachidonic acid; Arachidic acid; Heptadecanoic acid; Pentadecanoic acid

Gene Ontology:
Component: organelle; membrane-bounded organelle; intracellular membrane-bounded organelle; nucleus
Function: dna binding; signal transducer activity; receptor activity; ligand-dependent nuclear receptor activity; binding; nucleic acid binding; molecular transducer activity
Process: biological regulation; regulation of biological process; regulation of metabolic process; regulation of macromolecule metabolic process; regulation of gene expression; regulation of transcription; regulation of transcription, dna-dependent